MNXR192841: reaction in the MetaNetX namespace

Reaction: a [Co(II) methanol-specific corrinoid protein] + a reduced one electron carrier + ATP + H2O = a [Co(I) methanol-specific corrinoid protein] + ADP + Acceptor + phosphate
Not balanced or not checked.
Compounds:
- a [Co(II) methanol-specific corrinoid protein] (MNXM1134240; metacycM:Co2-MtaC-Proteins), C54H79CoN14O9*2, charge 1, SMILES [*]N[C@@H](CC1=CNC=[N+]1[Co-3]123N4C5=C(C)C6=[N+]1C(=CC1=[N+]2C(=C(C)C2=[N+]3[C@@](C)([C@H]4[C@H](CC(N)=O)[C@@]5(C)CCC(=O)NC[C@@H](C)O)[C@@](C)(CC(N)=O)[C@@H]2CCC(N)=O)[C@@](C)(CC(N)=O)[C@@H]1CCC(N)=O)C(C)(C)[C@@H]6CCC(N)=O)C([*])=O
- a reduced one electron carrier (MNXM1134311; metacycM:Donor-H1), H4*, charge 0, SMILES [H][*]([H])([H])[H]
- ATP (MNXM3; chebi:30616), C10H12N5O13P3, charge -4, SMILES NC1=NC=NC2=C1N=CN2[C@@H]1O[C@H](COP(=O)([O-])OP(=O)([O-])OP(=O)([O-])[O-])[C@@H](O)[C@H]1O
- H2O (WATER; mnx:WATER), H2O, charge 0, SMILES [H]O[H]
- a [Co(I) methanol-specific corrinoid protein] (MNXM12292; metacycM:MTAC), C54H79CoN14O9*2, charge 0, SMILES [*]N[C@@H](CC1=CNC=[N+]1[Co-4]123N4C5=C(C)C6=[N+]1C(=CC1=[N+]2C(=C(C)C2=[N+]3[C@@](C)([C@H]4[C@H](CC(N)=O)[C@@]5(C)CCC(=O)NC[C@@H](C)O)[C@@](C)(CC(N)=O)[C@@H]2CCC(N)=O)[C@@](C)(CC(N)=O)[C@@H]1CCC(N)=O)C(C)(C)[C@@H]6CCC(N)=O)C([*])=O
- ADP (MNXM40333; chebi:456216), C10H12N5O10P2, charge -3, SMILES NC1=NC=NC2=C1N=CN2[C@@H]1O[C@H](COP(=O)([O-])OP(=O)([O-])[O-])[C@@H](O)[C@H]1O
- Acceptor (MNXM8975; keggC:C00028)
- phosphate (MNXM9; chebi:43474), HO4P, charge -2, SMILES [H]OP(=O)([O-])[O-]
EC numbers: 1.16.99.M2

The same reaction in each source database:
- MetaCyc RXN-21060: a [Co(II) methanol-specific corrinoid protein] + a reduced one electron carrier + ATP + H2O => a [Co(I) methanol-specific corrinoid protein] + an oxidized electron carrier + ADP + phosphate + 2 H+
